Activation, TGF-beta pathway leads to Epithelial Mesenchymal Transition
Key event relationship 2153, AOP-Wiki
Upstream event: Activation, TGF-beta pathway
Downstream event: Epithelial Mesenchymal Transition

Part of:
- Toll-like receptor 4 activation and peroxisome proliferator-activated receptor gamma inactivation leading to pulmonary fibrosis (AOP 347)